BRD9 (Homo sapiens): relations recorded in PhosphoSitePlus

BRD9 has its phosphorylation controlled by MTOR [PMID 19690332, 21659604, 21712546, 21857030, 21983960, 22115753 and 11 more].